Organism: Homo sapiens
Location: Membrane; Multi-pass membrane protein
General function: Involved in sodium:dicarboxylate symporter activity
Specific function: Transports L-glutamate and also L- and D-aspartate. Essential for terminating the postsynaptic action of glutamate by rapidly removing released glutamate from the synaptic cleft. Acts as a symport by cotransporting sodium. Negatively regulated by ARL6IP5
Domains: SDF (PF00375)

## Pathways
Amiloride Action Pathway (SMP00133); Bendroflumethiazide Action Pathway (SMP00090); Blue diaper syndrome (SMP00583); Bumetanide Action Pathway (SMP00088); Chlorothiazide Action Pathway (SMP00078); Chlorthalidone Action Pathway (SMP00122); Cyclothiazide Action Pathway (SMP00103); Cystinuria (SMP00723); Eplerenone Action Pathway (SMP00135); Ethacrynic Acid Action Pathway (SMP00097); Furosemide Action Pathway (SMP00115); Glucose Transporter Defect (SGLT2) (SMP00184); Hartnup Disorder (SMP00189); Hydrochlorothiazide Action Pathway (SMP00100); Hydroflumethiazide Action Pathway (SMP00108); Iminoglycinuria (SMP00193); Indapamide Action Pathway (SMP00110); Kidney Function (SMP00483); Lysinuric Protein Intolerance (SMP00197); Lysinuric protein intolerance (LPI) (SMP00585); Methyclothiazide Action Pathway (SMP00081); Metolazone Action Pathway (SMP00105); Polythiazide Action Pathway (SMP00080); Quinethazone Action Pathway (SMP00091); Spironolactone Action Pathway (SMP00134); Torsemide Action Pathway (SMP00118); Triamterene Action Pathway (SMP00132); Trichlormethiazide Action Pathway (SMP00121)

## Associated metabolites
Sodium; L-Glutamic acid (PMID 16831195, 17382927, 17389249, 16959378); L-Aspartic acid (PMID 17389249, 17535962, 17346885, 17663137)

## Gene Ontology
Component: membrane; cell part
Function: sodium:dicarboxylate symporter activity; dicarboxylic acid transmembrane transporter activity; carboxylic acid transmembrane transporter activity; organic acid transmembrane transporter activity; substrate-specific transmembrane transporter activity; transporter activity; transmembrane transporter activity
Process: establishment of localization; dicarboxylic acid transport; carboxylic acid transport; organic acid transport; transport

## References
PMID 15489334, PMID 15164053, PMID 7859077, PMID 7914198, PMID 7521911, PMID 11317217

Protein: Excitatory amino acid transporter 3 (gene SLC1A1, UniProt P43005, HMDBP03094, locus 9p24); also called Excitatory amino-acid carrier 1, Neuronal and epithelial glutamate transporter, Sodium-dependent glutamate/aspartate transporter 3, Solute carrier family 1 member 1